Slfn8: innate immunity interactions
Curated in InnateDB. Organism: Mus musculus.

- Irf8 interacts with Slfn8 (physical association; Slfn8 dna). chromatin immunoprecipitation array, macrophage, ascites, PMID 21731497